Estradiol
Capra hircus, Comparative Toxicogenomics Database, MeSH D004958

Estradiol results in increased expression of mRNA:
- IL18 (PMID 22226936)

Estradiol results in increased secretion of protein:
- IL18 (PMID 22226936)
